EC 7.5.2.1: ABC-type maltose transporter (BRENDA) (part 2 of 2)
Reaction: ATP + H2O + maltose-[maltose-binding protein][side 1] = ADP + phosphate + maltose[side 2] + [maltose-binding protein][side 1]

Gabrielsen, C.; Brede, D.; Hernandez, P.; Nes, I.; Diep, D. The maltose ABC transporter in Lactococcus lactis facilitates high-level sensitivity to the circular bacteriocin garvicin ML (2012), Antimicrob. Agents Chemother., 56, 2908-2915.
Organisms: Lactococcus lactis, Lactococcus lactis IL1403
Protein: genes malEFG [Lactococcus lactis, Lactococcus lactis IL1403]
Function: malfunction (a series of spontaneous mutants of Lactococcus lactis IL1403 show average 6 to 11fold lowered sensitivities to the circular bacteriocin garvicin ML and also changes in carbohydrate metabolism, specifically loss of the ability to metabolize starch and maltose, overview. Complementation of the mutants with genes malEFG recovers normal sensitivity to the bacteriocin) [Lactococcus lactis]; metabolism (the maltose ABC transporter is carbon catabolite repression-regulated) [Lactococcus lactis]; physiological function (essential role of the maltose ABC transporter in the antimicrobial activity of garvicin ML) [Lactococcus lactis]
Localisation: membrane [Lactococcus lactis]
Variants: generation of a series of spontaneous mutants of Lactococcus lactis IL1403 with a large deletion in a chromosomal region involved in carbohydrate metabolism. The mutants show average 6 to 11fold lowered sensitivities to the circular bacteriocin garvicin ML and changes in carbohydrate metabolism, specifically loss of the ability to metabolize starch and maltose, overview. Complementation of the mutants with genes malEFG recovers normal sensitivity to the bacteriocin [Lactococcus lactis]
Names used: maltose ABC transporter [Lactococcus lactis]

Cui, J.; Qasim, S.; Davidson, A. Uncoupling substrate transport from ATP hydrolysis in the Escherichia coli maltose transporter (2010), J. Biol. Chem., 285, 39986-39993.
Organisms: Escherichia coli
Natural substrates and products: ATP + H2O + maltose/out -> ADP + phosphate + maltose/in
Function: evolution (the enzyme is a member of the ATP-binding cassette superfamily); malfunction (the addition of ATP and EDTA (to trigger the outwardfacing conformation) to the MBP-MalFGK2 system in the absence of maltose increases the mobility of W62C-SL in the MalG-DELTAscoop system but decreases it in the wild-type); physiological function (the enzyme couples the energy from ATP hydrolysis to the active transport of substrates across the membrane)
Localisation: membrane
Variants: D380G (substitution of aspartate for glycine in the maltose-binding site of MalF likely generates a futile cycle by preventing maltose from binding to MalFGK2 during the catalytic cycle); E159Q (the transporter containing the MalK-E159Q mutation is defective in ATP hydrolysis); in deletion mutant MalG-DELTAscoop a four-residue deletion of a periplasmic loop of MalG limits its reach into the maltose-binding pocket of MBP, allowing maltose to remain associated with MBP during the catalytic cycle. Uncoupling of transport and ATP hydrolysis in the MalG-DELTAscoop and MalF-G380D mutants, overview; W230C (site-directed mutagenesis, mutation in the maltose binding protein, the mutant shows altered kinetics of substrate binding compared to the wild-type maltose binding protein); W340C (site-directed mutagenesis, mutation in the maltose binding protein, the mutant shows altered kinetics of substrate binding compared to the wild-type maltose binding protein); W62C (site-directed mutagenesis, mutation in the maltose binding protein, the mutant shows altered kinetics of substrate binding compared to the wild-type maltose binding protein, but retains good function in maltose transport and MBP-stimulated ATPase activities); Y155C (site-directed mutagenesis, mutation in the maltose binding protein, the mutant shows altered kinetics of substrate binding compared to the wild-type maltose binding protein); Y341C (site-directed mutagenesis, mutation in the maltose binding protein, the mutant shows altered kinetics of substrate binding compared to the wild-type maltose binding protein, but retaines good function in maltose transport and MBP-stimulated ATPase activities)
Subunits: multimer (the maltose transporter consists of a periplasmic maltose binding protein and a multisubunit membrane transporter, MalFGK2)
pH optimum: 6.2 (maltose transport assay); 8 (ATPase assay at)
Temperature optimum: 23 °C (assay at)
Names used: MalFGK2; maltose transporter

Jacso, T.; Schneider, E.; Rupp, B.; Reif, B. Substrate transport activation is mediated through second periplasmic loop of transmembrane protein MalF in maltose transport complex of Escherichia coli (2012), J. Biol. Chem., 287, 17040-17049.
Organisms: Escherichia coli
Protein: gene malF
Natural substrates and products: ATP + H2O + maltose/out -> ADP + phosphate + maltose/in
Substrates and products: ATP + H2O + maltose/out -> ADP + phosphate + maltose/in (the transmembrane protein MalF, MalF-P2, of the maltose ATP-binding cassette transporter MalFGK2-E as an important element in the recognition of substrate by the maltose-binding protein MalE. MalF-P2 is not only responsible for substrate recognition, but also directly involved in activation of substrate transport. Substrate transport model for MalFGK2-E, isothermal titration calorimetry and molecular dynamics simulation, overview)
Activators (+): MalF (MalF stimulates the substrate transport activity through its second periplasmic loop, overview)
Function: substrate transport model for MalFGK2
pH optimum: 7.4 (assay at)
Temperature optimum: 25 °C (assay at)
Names used: MalF

Bao, H.; Duong, F. Discovery of an auto-regulation mechanism for the maltose ABC transporter MalFGK2 (2012), PLoS ONE, 7, e34836.
Organisms: Escherichia coli
Protein: genes malEFG
Natural substrates and products: ATP + H2O + maltose/out -> ADP + phosphate + maltose/in
Substrates and products: ATP + H2O + maltose/out -> ADP + phosphate + maltose/in (maltose transport and ATPase activity of the MalFGK2 complex)
Activators (+): substrate-binding protein MalE (binds with high-affinity to MalFGK2 and facilitate the acquisition of maltose)
Function: metabolism (the maltose transporter MalFGK2, together with the substrate-binding protein MalE, is a ABC transporter. MalE is bound in the periplasm with high-affinity to MalFGK2 to facilitate the acquisition of maltose. When the maltose concentration exceeds the transport capacity, MalE captures maltose and dissociates from the transporte, from the transporter past a threshold maltose concentration, in vivo, mechanism, overview. Maltose is both substrate and regulator of its own transporter, i.e. a homotropic regulator)
pH optimum: 8 (assay at)
Temperature optimum: 37 °C (assay at)
Names used: MalFGK2; maltose transporter

Oldham, M.; Chen, J. Crystal structure of the maltose transporter in a pretranslocation intermediate state (2011), Science, 332, 1202-1205.
Organisms: Escherichia coli
Natural substrates and products: ATP + H2O + maltose/out -> ADP + phosphate + maltose/in
Substrates and products: ATP + H2O + maltose/out -> ADP + phosphate + maltose/in (structure and transport mechanism, overview)
Activators (+): maltose-binding protein (a periplasmic maltose-binding protein, MBP, is required to stimulate the ATPase activity of the transporter. MBP stimulates ATP hydrolysis and initiates the transport process, it must interact with the resting state conformation to form a pretranslocation complex that is metastable in order to advance to the outward-facing conformation in the presence of ATP)
Function: in the absence of MBP, MalFGK2 forms an inwardfacing conformation with the transmembrane-maltose-binding site exposed to the cytoplasm; physiological function (the maltose ABC transporter MalFGK2 converts chemical energy from ATP hydrolysis to mechanical work for maltose substrate translocation. A periplasmic maltose-binding protein, MBP, is required to stimulate the ATPase activity of the transporter)
Localisation: membrane (transmembrane protein complex)
Subunits: the maltose transporter is an importer composed of two transmembrane subunits, MalF and MalG, and two subunits of a cytoplasmic adenosine triphosphatase (ATPase), MalK
Crystal structure: pre-translocation, outward- and inward-facing crystal structure analysis of enzyme complex with or without bound maltose binding protein and bound maltose and ATP, overview
Names used: maltose transporter

Bao, H.; Dalal, K.; Wang, V.; Rouiller, I.; Duong, F. The maltose ABC transporter: action of membrane lipids on the transporter stability, coupling and ATPase activity (2013), Biochim. Biophys. Acta, 1828, 1723-1730.
Organisms: Escherichia coli
Natural substrates and products: ATP + H2O + maltose/out -> ADP + phosphate + maltose/in
Cloning: expressed in Escherichia coli BL21(DE3) cells
Purification: Ni2+-chelating column chromatography and Superdex 200HR gel filtration
Names used: MalFGK2

Henrich, A.; Kuhlmann, N.; Eck, A.W.; Kraemer, R.; Seibold, G.M. Maltose uptake by the novel ABC transport system MusEFGK2I causes increased expression of ptsG in Corynebacterium glutamicum (2013), J. Bacteriol., 195, 2573-2584.
Organisms: Corynebacterium glutamicum, Corynebacterium glutamicum ATCC 13032
Protein: Cgl2463 (Q8NMV1) [Corynebacterium glutamicum, Corynebacterium glutamicum ATCC 13032]
Natural substrates and products: ATP + H2O + maltose/out -> ADP + phosphate + maltose/in [Corynebacterium glutamicum, Corynebacterium glutamicum ATCC 13032]
Cloning: expressed in Corynebacterium glutamicum strain IMcg2701 [Corynebacterium glutamicum]
Names used: Cg2463 [Corynebacterium glutamicum]; MuSK (subunit of MusEFGK2I) [Corynebacterium glutamicum]

Alvarez, F.J.; Orelle, C.; Huang, Y.; Bajaj, R.; Everly, R.M.; Klug, C.S.; Davidson, A.L. Full engagement of liganded maltose-binding protein stabilizes a semi-open ATP-binding cassette dimer in the maltose transporter (2015), Mol. Microbiol., 98, 878-894.
Organisms: Escherichia coli
Protein: malK (P68187)
Natural substrates and products: ATP + H2O + maltose/out -> ADP + phosphate + maltose/in; stabilization of the semi-open MalK2 conformation by maltose-bound maltose-binding protein is key to the coupling of maltose transport to ATP hydrolysis in vivo, because it facilitates the progression of the MalK dimer from the open to the semi-open conformation, from which it can proceed to hydrolyze ATP
Activators (+): maltose-binding protein (about 10dolf stimulation of activity at 0.005 mM); the enzyme activity is independent of maltose
Localisation: cytoplasm
Purification: cobalt resin column chromatography and Talon resin column chromatography
Names used: MalFGK2; MalK

Chen, S.; Oldham, M.L.; Davidson, A.L.; Chen, J. Carbon catabolite repression of the maltose transporter revealed by X-ray crystallography (2013), Nature, 499, 364-368.
Organisms: Escherichia coli
Protein: malK (P68187)
Natural substrates and products: ATP + H2O + maltose/out -> ADP + phosphate + maltose/in
Crystal structure: enzyme IIA in complex with the maltose transporter, vapor diffusion method, using 100 mM sodium cacodylate pH 5.6, 13% (w/v) PEG monomethylether 2000 and 100 mM NDSB-256
Cloning: expressed in Escherichia coli BL21 Star (DE3) cells
Purification: cobalt-affinity column chromatography and Superdex 200 gel filtration
Names used: MalFGK2; MalK (ATPase subunit of MalFGK2); maltose transporter; maltose transporter ATPase

Boehm, S.; Licht, A.; Wuttge, S.; Schneider, E.; Bordignon, E. Conformational plasticity of the type I maltose ABC importer (2013), Proc. Natl. Acad. Sci. USA, 110, 5492-5497.
Organisms: Escherichia coli
Protein: malK (P68187)
Natural substrates and products: ATP + H2O + maltose/out -> ADP + phosphate + maltose/in
Names used: MalFGK2; maltose importer

Singh, R.; White, D.; Blum, P. Identification of the ATPase subunit of the primary maltose transporter in the hyperthermophilic anaerobe Thermotoga maritima (2017), Appl. Environ. Microbiol., 83, pii: e00930-17 .
Organisms: Thermotoga maritima
Protein: TM_1202 (Q9X0S9), TM_1836 (Q9X2F5)
Natural substrates and products: ATP + H2O + maltose-[maltose-binding protein][side 1] -> ADP + phosphate + maltose[side 2] + [maltose-binding protein][side 1]
Names used: malK3; maltose ABC-type transporter; maltose transporter

Wuttge, S.; Licht, A.; Timachi, M.H.; Bordignon, E.; Schneider, E. Mode of interaction of the signal-transducing protein EIIA(Glc) with the maltose ABC transporter in the process of inducer exclusion (2016), Biochemistry, 55, 5442-5452 .
Organisms: Escherichia coli
Natural substrates and products: ATP + H2O + maltose-[maltose-binding protein][side 1] -> ADP + phosphate + maltose[side 2] + [maltose-binding protein][side 1]
Inhibitors (-): enzyme IIA(Glc) (inhibits the maltose ATP-binding cassette transporter MalE-FGK2 by interaction with the nucleotide-binding and -hydrolyzing subunit MalK)
Names used: MalE-FGK2; maltose ABC transporter; maltose ATP-binding cassette transporter

Bajaj, R.; Park, M.I.; Stauffacher, C.V.; Davidson, A.L. Conformational dynamics in the binding-protein-independent mutant of the Escherichia coli maltose transporter, MalG511, and its interaction with maltose binding protein (2018), Biochemistry, 57, 3003-3015 .
Organisms: Escherichia coli
Natural substrates and products: ATP + H2O + maltose-[maltose-binding protein][side 1] -> ADP + phosphate + maltose[side 2] + [maltose-binding protein][side 1]
Activators (+): maltose binding protein (low levels of maltose binding protein stimulate enzyme activity)
Inhibitors (-): maltose binding protein (inhibitory above 0.05 mM)
Variants: L135F/I154S (the binding-protein-independent mutant of Escherichia coli maltose transporter MalFGK2 retains specificity for maltose and shows a high basal ATPase activity in the absence of maltose binding protein)
Cloning: expressed in Escherichia coli AD126 cells
Names used: MalFGK2; MalG511 (the binding-protein-independent mutant L135F/I154S of Escherichia coli maltose transporter MalFGK2 retains specificity for maltose and shows a high basal ATPase activity in the absence of maltose binding protein); maltose transporter

Brickwedde, A.; Brouwers, N.; van den Broek, M.; Gallego Murillo, J.S.; Fraiture, J.L.; Pronk, J.T.; Daran, J.G. Structural, physiological and regulatory analysis of maltose transporter genes in Saccharomyces eubayanus CBS 12357T (2018), Front. Microbiol., 9, 1786 .
Organisms: Saccharomyces eubayanus, Saccharomyces eubayanus CBS 12357T
Natural substrates and products: ATP + H2O + maltose-[maltose-binding protein][side 1] -> ADP + phosphate + maltose[side 2] + [maltose-binding protein][side 1] [Saccharomyces eubayanus, Saccharomyces eubayanus CBS 12357T]
Function: physiological function (the enzyme genes MALT2 and MALT4 are essential for growth on maltose) [Saccharomyces eubayanus]
Cloning: expressed in a maltose-transport-deficient Saccharomyces cerevisiae strain IMZ616 [Saccharomyces eubayanus]
Names used: MALT2 [Saccharomyces eubayanus]; MALT4 [Saccharomyces eubayanus]; maltose transporter [Saccharomyces eubayanus]

Bao, H.; Dalal, K.; Cytrynbaum, E.; Duong, F. Sequential action of MalE and maltose allows coupling ATP hydrolysis to translocation in the MalFGK2 transporter (2015), J. Biol. Chem., 290, 25452-25460 .
Organisms: Escherichia coli
Natural substrates and products: ATP + H2O + maltose-[maltose-binding protein][side 1] -> ADP + phosphate + maltose[side 2] + [maltose-binding protein][side 1]
Activators (+): MalE (MalE and maltose together stimulate the ATPase activity of the enzyme. MalE stabilizes the enzyme in the outward-facing conformation); maltose (MalE and maltose together stimulate the ATPase activity of the enzyme. Maltose triggers return to the inward-facing state for substrate and Pi release)
KM: 0.232 mM for ATP (at pH 7.5 and 37°C); 0.274 mM for ATP (in the presence of MalE, at pH 7.5 and 37°C); 0.283 mM for ATP (in the presence of MalE and maltose, at pH 7.5 and 37°C)
kcat: 0.3 s-1 for ATP (at pH 7.5 and 37°C); 1.2 s-1 for ATP (in the presence of MalE, at pH 7.5 and 37°C); 7.8 s-1 for ATP (in the presence of MalE and maltose, at pH 7.5 and 37°C)
Names used: MalFGK2; maltose ABC transporter

Carlson, M.L.; Bao, H.; Duong, F. Formation of a chloride-conducting state in the maltose ATP-binding cassette (ABC) transporter (2016), J. Biol. Chem., 291, 12119-12125 .
Organisms: Escherichia coli
Protein: malK (P68187), malG (P68183), malF (P02916) (subunits MalK and MalG and Mal F)
Natural substrates and products: ATP + H2O + maltose-[maltose-binding protein][side 1] -> ADP + phosphate + maltose[side 2] + [maltose-binding protein][side 1]
Cloning: expressed in Escherichia coli KM9 cells
Names used: MalFGK2; maltose ABC transporter; maltose ATP-binding cassette transporter

Hsu, W.L.; Furuta, T.; Sakurai, M. Analysis of the free energy landscapes for the opening-closing dynamics of the maltose transporter ATPase MalK2 using enhanced-sampling molecular dynamics simulation (2015), J. Phys. Chem. B, 119, 9717-9725 .
Organisms: Escherichia coli
Natural substrates and products: ATP + H2O + maltose-[maltose-binding protein][side 1] -> ADP + phosphate + maltose[side 2] + [maltose-binding protein][side 1]
Metals and ions: Mg2+ (required in form of Mg-ATP)
Names used: MalK2 (subunit); maltose transporter; maltose transporter ATPase

Hsu, W.L.; Furuta, T.; Sakurai, M. ATP hydrolysis mechanism in a maltose transporter explored by QM/MM metadynamics simulation (2016), J. Phys. Chem. B, 120, 11102-11112 .
Organisms: Escherichia coli
Natural substrates and products: ATP + H2O + maltose-[maltose-binding protein][side 1] -> ADP + phosphate + maltose[side 2] + [maltose-binding protein][side 1]
Names used: MalK2 (nucleotide-binding domain); maltose transporter

Weng, J.; Gu, S.; Gao, X.; Huang, X.; Wang, W. Maltose-binding protein effectively stabilizes the partially closed conformation of the ATP-binding cassette transporter MalFGK2 (2017), Phys. Chem. Chem. Phys., 19, 9366-9373 .
Organisms: Escherichia coli
Natural substrates and products: ATP + H2O + maltose-[maltose-binding protein][side 1] -> ADP + phosphate + maltose[side 2] + [maltose-binding protein][side 1]
Activators (+): MalE (upon the binding of its periplasmic binding protein MalE, the ATPase activity of the enzyme can be greatly enhanced)
Stability: maltose-binding protein effectively stabilizes the partially closed conformation of the enzyme
Names used: MalFGK2; maltose transporter

Lv, X.; Liu, H.; Chen, H.; Gong, H. Coupling between ATP hydrolysis and protein conformational change in maltose transporter (2017), Proteins, 85, 207-220 .
Organisms: Escherichia coli
Protein: malK (P68187) (subunit MalK)
Natural substrates and products: ATP + H2O + maltose-[maltose-binding protein][side 1] -> ADP + phosphate + maltose[side 2] + [maltose-binding protein][side 1]
Names used: Mal-EFGK2; MalK (subunit); maltose transporter

Hsu, W.L.; Furuta, T.; Sakurai, M. The mechanism of nucleotide-binding domain dimerization in the intact maltose transporter as studied by all-atom molecular dynamics simulations (2018), Proteins, 86, 237-247 .
Organisms: Escherichia coli
Protein: malK (P68187), malG (P68183), malF (P02916), malE (P0AEX9) (subunits MalK, MalG, MalF, and MalE)
Natural substrates and products: ATP + H2O + maltose-[maltose-binding protein][side 1] -> ADP + phosphate + maltose[side 2] + [maltose-binding protein][side 1]
Metals and ions: Mg2+ (required in form of Mg2+-ATP)
Names used: MalFGK2-E (the maltose transporter has 4 major domains: the heterodimeric transmembrane domains MalF and MalG, and the homodimeric nucleotide-binding domains MalK2); maltose transporter

Licht, A.; Bommer, M.; Werther, T.; Neumann, K.; Hobe, C.; Schneider, E. Structural and functional characterization of a maltose/maltodextrin ABC transporter comprising a single solute binding domain (MalE) fused to the transmembrane subunit MalF (2019), Res. Microbiol., 170, 1-12 .
Organisms: Bdellovibrio bacteriovorus, Bdellovibrio bacteriovorus HD100
Protein: malF (Q6MNM0) [Bdellovibrio bacteriovorus, Bdellovibrio bacteriovorus HD100]
Natural substrates and products: ATP + H2O + maltose-[maltose-binding protein][side 1] -> ADP + phosphate + maltose[side 2] + [maltose-binding protein][side 1] [Bdellovibrio bacteriovorus, Bdellovibrio bacteriovorus HD100]
Activators (+): maltose (3fold stimulation of ATPase activity at 0.6 mM) [Bdellovibrio bacteriovorus]; maltose-binding protein [Bdellovibrio bacteriovorus]; maltotetraose (5fold stimulation of ATPase activity at 0.6 mM) [Bdellovibrio bacteriovorus]; maltotriose (4fold stimulation of ATPase activity at 0.6 mM) [Bdellovibrio bacteriovorus]; not stimulated by D-glucose, alpha-cyclodextrin, beta-cyclodextrin, and gamma-cyclodextrin [Bdellovibrio bacteriovorus]
Localisation: membrane [Bdellovibrio bacteriovorus]
Subunits: 1 * 66000 + 1 * 25000 + 2 * 42000, SDS-PAGE [Bdellovibrio bacteriovorus]
Crystal structure: MalE domain, sitting drop vapor diffusion method, using 100 mM BisTris, pH 5.5, 0.2 M LiSO4, 25% (w/v) PEG 3350 [Bdellovibrio bacteriovorus]
Cloning: expressed in Escherichia coli BL21 T1 DE3 (pLysS) cells [Bdellovibrio bacteriovorus]
Purification: Talon-HiTrap resin column chromatography, and Superdex 200 gel filtration [Bdellovibrio bacteriovorus]
Names used: MalFGK2 [Bdellovibrio bacteriovorus]; maltose/maltodextrin ABC transporter [Bdellovibrio bacteriovorus]